Candidate Homo sapiens genes, from OCR of the figure and alias matching: MVP, HLA-DRB1, MIP

Caption: Analysis flowchart. In the Mendelian randomisation section, the three key assumptions are illustrated and can be described as follows: (1) Instruments must be robustly associated with the exposure—usually defined as genome-wide statistical significance of the variants; (2) There are no measured or unmeasured confounders of the instrument and (3) Instruments are not associated with the outcome via pathways other than through the exposure, for example through horizontal pleiotropy. These assumptions are known as the (1) relevance, (2) independence and (3) exclusion restriction assumption, respectively. ANX = anxiety; ALS = amyotrophic lateral sclerosis; AD = Alzheimer’s disease; BP = bipolar disorder; DEP = depression; MS = multiple sclerosis; PD = Parkinson’s disease; SCZ = schizophrenia
Paper: Evaluating metabolome-wide causal effects on risk for psychiatric and neurodegenerative disorders. Lachlan Gilchrist, et al. BMC Med. 2025;23(NA). PMC12131761, F1
Pathway figure: Analysis flowchart
